MYT1 (myelin transcription factor 1)
Signalling relations curated in SPIKE. Organism: Homo sapiens.

Interacts with: PIN1 (IP) [PMID 16713569]; CDK1 (Y2H) [PMID 17145710]; CCNB1 (IP) [PMID 10373560]